A KEGG ortholog group

Reactions catalysed
* ATP + D-Glycerate <=> ADP + 3-Phospho-D-glycerate (R01514)

Pathways
* Glycine, serine and threonine metabolism (map00260)
* Glycerolipid metabolism (map00561)
* Glyoxylate and dicarboxylate metabolism (map00630)
* Metabolic pathways (map01100)
* Biosynthesis of secondary metabolites (map01110)
* Carbon metabolism (map01200)

Modules
* Photorespiration (M00532)

Functional classification
* Enzymes > 2. Transferases > 2.7  Transferring phosphorus-containing groups > 2.7.1  Phosphotransferases with an alcohol group as acceptor > 2.7.1.31  glycerate 3-kinase

Name of this ortholog: D-glycerate 3-kinase
KEGG ortholog K15918
Symbol: GLYK
EC: 2.7.1.31

Genes in model organisms
* Saccharomyces cerevisiae (budding yeast): TDA10
* Arabidopsis thaliana (thale cress): AT1G80380
* Schizosaccharomyces pombe (fission yeast): mug58
* Oryza sativa japonica (Japanese rice): 4324401

Cross-references
* COG: COG4240
* GO: 0008887

References
* Boldt R et al. D-GLYCERATE 3-KINASE, the last unknown enzyme in the photorespiratory cycle in Arabidopsis, belongs to a novel kinase family. Plant Cell 17:2413-20 (2005) doi:10.1105/tpc.105.033993
* Bartsch O et al. Only plant-type (GLYK) glycerate kinases produce d-glycerate 3-phosphate. FEBS Lett 582:3025-8 (2008) doi:10.1016/j.febslet.2008.07.038
